4-Butylphenol
KEGG compound C14464
Also called: 4-n-Butylphenol; p-Hydroxybutylbenzene

Properties
Formula: C10H14O
Exact mass: 150.1045
Mol weight: 150.2176

Classification
Lipids > PK  Polyketides > PK15 Phenolic lipids > PK1501 Alkyl phenols and derivatives

Cross-references
CAS: 1638-22-8
PubChem: 17395464
ChEBI: 34437
NIKKAJI: J13.056G
